Organism: Homo sapiens

Regulation collected from pathway and interaction resources:
- [this gene product] ([this gene product]) activates [this gene product] [DOMINO, HPRD, IntAct, Lit-BM-17, SIGNOR; PMID 12805554, 23661758]
- MBTPS1 (Membrane-bound transcription factor site-1 protease) activates [this gene product] [SIGNOR; PMID 16417584]
- MBTPS2 (Membrane-bound transcription factor site-2 protease) activates [this gene product] [SIGNOR; PMID 16417584]
- Signalling regulators without a cited paper, each activates [this gene product]: CAMK1, CAMK1D, CAMK1G, CAMK2A, CAMK2B, CAMK2D, CAMK2G, CAMK4, MAPK1, MAPK11, MAPK12, MAPK13, MAPK14, MAPK3, PRKACA+PRKACB+PRKACG, RPS6KA4, RPS6KA5 [KEGG-MEDICUS]; PRKACA, PRKACB, PRKACG, PRKX [Wang]
- Signalling regulators without a cited paper, each inhibits [this gene product]: GSK3B [Wang]
- AR (Androgen receptor) regulates transcription of [this gene product] [HTRIdb; PMID 20610535]
- Binding partners, no direction known: CFHR5 [HINT, HuRI, IntAct; PMID 25910212, 32296183]; CREB3 [SPIKE, Wang; PMID 16189514]; CREB3L3 [HPRD, SPIKE, Wang; PMID 12805554, 16713569]; CREM [HPRD, SPIKE; PMID 12805554, 16189514]; FXYD6 [HuRI, IntAct; PMID 25416956, 32296183]; GPR25 [HuRI, IntAct; PMID 25416956, 31515488, 32296183]; MFSD5 [HuRI, IntAct; PMID 25416956, 32296183]; PGAP2 [HINT, HuRI, IntAct; PMID 26871637, 32296183]; PLP1 [HINT, HuRI, IntAct; PMID 25910212, 26871637, 32296183]; SACM1L [HuRI, IntAct; PMID 32296183]; SLC30A8 [HINT, HuRI, IntAct; PMID 25910212, 25416956, 32296183]; SLC35B4 [HuRI, IntAct; PMID 25416956, 32296183]; TMEM11 [HuRI, IntAct; PMID 21516116, 32296183]; TMEM147 [HuRI, IntAct; PMID 25416956, 31515488, 32296183]; TMEM218 [HuRI, IntAct; PMID 25416956, 29892012, 32296183]; TSPO [HuRI, InnateDB, IntAct; PMID 25416956, 31515488, 32296183]; TSPO [HuRI, InnateDB, IntAct; PMID 25416956, 31515488, 32296183]

Intercellular roles and location: intracellular, transmembrane
SIGNOR pathways: Oxytocin signaling

Target: CREB3L1
Identifier: Q96BA8
Protein name: Cyclic AMP-responsive element-binding protein 3-like protein 1